Type: protein
Organism: Homo sapiens

Targets:
[this protein] up-regulates the activity of NfKb-p65/p50 (complex) (indirect). PMID 28499923
[this protein] up-regulates the activity of MYH9 by phosphorylation at Ser1943. PMID 39488790

Regulator: RIOK1
Identifier: Q9BRS2
Protein name: Serine/threonine-protein kinase RIO1